TXNIP Deficiency Exacerbates Endotoxic Shock via the Induction of Excessive Nitric Oxide Synthesis
TXNIP Deficiency Exacerbates Endotoxic Shock via the Induction of Excessive Nitric Oxide Synthesis. Young-Jun Park, et al. PLoS Pathog. 2013 Oct;9(10):e1003646. PMC3789754, F8

TXNIP-iNOS-NO is a main pathway involved in the generation of septic shock. The excessive NO production in Txnip−/− mice reduced the production of IL-1β by inhibiting the NLRP3 inflammasome.

Automatic matches of the figure's words to Homo sapiens gene names (unchecked): TXNIP, IL1B, NFKB1
